GATD3: pathway-derived functional interactions
Reactome functional interaction network. Organism: Homo sapiens.

GATD3 is acted on by [expression control] RARA.